heat shock protein HSP33 (yrfI, PA5193)

Organism: Pseudomonas aeruginosa PAO1
Location: Cytoplasmic
General function: protein folding